L-carnitine degradation II (MetaCyc pathway)

5 reactions in ModelSEED biochemistry, ordered through shared intermediates.

1. NADH + H+ => NAD + Carnitine
  unnamed reaction, rxn42758; EC 1.1.1.108
2. NAD + Carnitine <=> NADH + H+ + 3-Dehydrocarnitine
  Carnitine:NAD+ 3-oxidoreductase, rxn01725; EC 1.1.1.108; dG'0 4.0 +/- 1.4 kcal/mol (openTECR)
3. H+ + 3-Dehydrocarnitine => CO2 + trimethylaminoacetone
  RXN-5881.c, rxn24120
4. 3 H2O + trimethylaminoacetone => CO2 + 9 H+ + BET
  RXN-5882.c, rxn24121
5. H2O + 2 NAD + O2 + trimethylaminoacetone => 2 NADH + CO2 + 3 H+ + BET
  unnamed reaction, rxn45329

Classes: Carnitine Degradation; Amine and Polyamine Degradation; Degradation/Utilization/Assimilation

Contained in: γ-butyrobetaine degradation; D-carnitine degradation II